Tomm20: innate immunity interactions
Curated in InnateDB. Organism: Mus musculus.

- Eed interacts with Tomm20 (physical association). coimmunoprecipitation, stem cell, embryo, PMID 24457600; affinity chromatography technology, PMID 24457600